RNAi Effector Diversity in Nematodes
RNAi Effector Diversity in Nematodes. Johnathan J. Dalzell, et al. PLoS Negl Trop Dis. 2011 Jun;5(6):e1176. PMC3110158, F1

(1) Exogenously applied double-stranded RNA (dsRNA) and small interfering RNA (exo-siRNA) are thought to enter cells via SID (Systemic RNA Interference Defective) proteins SID-1/RSD-8 and SID-2. (2) Endogenous RNAi-based pathways begin in the nucleus; micro-interfering RNA (miRNA) synthesis begins with transcription of hairpin-looped primary miRNA (pri-miRNA) transcripts from intergenic, intronic or antisense regions. pri-miRNAs are processed by the DRSH-1/PASH-1 complex to pre-miRNA, which are exported from the nucleus by exportin proteins XPO-1, -2 and -3. Endogenous siRNAs (endo-siRNAs) are also produced from genomic regions, and exported by XPO-1, 2, and -3. (3) Both pre-miRNAs and exogenously applied dsRNA molecules are bound and cleaved by the dicer complex, which consists of the RNAse III-like nuclease DCR-1, the dsRNA-binding proteins RDE-1 and -4, the helicases DRH-1 and DRH-3/EKL-3, the RNA-dependent RNA-polymerase (RdRP) RRF-1, and the uncharacterized protein, AIN-1. Dicer cleaves dsRNA to produce siRNA molecules, and pre-miRNA to mature miRNA, both of which are substrates for the RNA-induced silencing complex (RISC). (4) Both siRNAs and miRNAs are the focus of a battery of inhibitors, which allow down-regulation of the RNAi response. (5) The RISC complex incorporates a single strand of miRNA or siRNA (termed the guide strand), and binds a complementary mRNA strand, eliciting gene silencing by either mRNA destruction or translational repression (6). The central catalytic component of RISC is an argonaute (AGO) protein, allied with the nuclease TSN-1, the RNA-binding protein VIG-1, and AIN-1. (7) The RNAi response may be amplified by the action of the RdRPs RRF-1 and -2, SMG-5, RDE-2/MUT-8 and MUT-7, which produce a population of single-stranded RNAs bearing N-terminal tri-phosphates from a target mRNA template. (8) These secondary siRNAs interact with Secondary-siRNA-specific AGOs (SAGO-1 and -2), terminating in down-regulation of target transcript. Secondary siRNAs can also spread between cells through RSD-2, -3 and -6, resulting in intercellular spread of the RNAi effect (9), and can be imported into the nucleus by NRDE-3, which elicits transcriptional silencing of nascent RNA transcripts as part of nuclear RISC (nucRISC) (10). siRNAs may also control aspects of nuclear RNAi, including histone methylation, chromatin formation and chromosome segregation (11). Dashed lines indicate miRNA-based pathways, solid lines indicate siRNA-based pathways.

Automatic matches of the figure's words to Caenorhabditis elegans gene names (unchecked): ain-1, vig-1, tsn-1, rrf-3, rrf-1, ego-1, rde-2, mut-7, adr-1, eri-1, eri-3, eri-5, eri-6, adr-2, eri-7, nrde-3, rde-1, drh-3, rde-4, dcr-1, drh-1, sid-1, sid-2, drsh-1, pash-1
